Mitochondrial Complex I inhibition leads to Altered, Redox Homeostasis
Key event relationship 3453, AOP-Wiki
Upstream event: Mitochondrial Complex I inhibition
Downstream event: Altered, Redox Homeostasis

Part of:
- DBDPE-induced inhibition of mitochondrial complex Ⅰ leading to population decline via neurotoxicity and metabotoxicity. (AOP 564)